Reaction: diphosphate + 3 H(+) + cis-muurola-3,5-diene = farnesyl diphosphate
Mass and charge balanced.
Compounds:
- diphosphate (MNXM11; chebi:33019), HO7P2, charge -3, SMILES [H]OP(=O)([O-])OP(=O)([O-])[O-]
- H(+) (MNXM1; mnx:PROTON), H, charge 1, SMILES [H+]
- cis-muurola-3,5-diene (MNXM737405; chebi:61687), C15H24, charge 0, SMILES CC1=CC[C@@H]2C(=C1)[C@@H](C(C)C)CC[C@H]2C
- farnesyl diphosphate (MNXM1363834; chebi:50277), C15H28O7P2, charge 0, SMILES CC(C)=CCCC(C)=CCCC(C)=CCOP(=O)(O)OP(=O)(O)O

The same reaction in each source database:
- SABIO-RK: trans,trans-Farnesyl diphosphate = Diphosphate + cis-Muurola-3,5-diene

Names: cis-muuroladiene synthase
EC numbers: 4.2.3.67 (cis-muuroladiene synthase)
Source identifiers: SABIO-RK 15497
MetaNetX MNXR198040
